L-ascorbate degradation V

Source: MetaCyc pathway diagram

Identifier: PWY-6959

Processes:
1. hydrogen peroxide + H+ + 2 L-ascorbate => 2 L-ascorbate + 2 H2O + L-dehydro-ascorbate
   catalysed by: L-ascorbate peroxidase
2. L-dehydro-ascorbate + H2O => dehydroascorbate (bicyclic form)
3. dehydroascorbate (bicyclic form) => 2,3-dioxo-L-gulonate + H+
4. 2,3-dioxo-L-gulonate => 2-carboxy-L-xylonolactone
5. 2-carboxy-L-xylonolactone + H2O => H+ + 2-carboxy-L-threo-pentonate
